# LY86
Organism: Homo sapiens
Protein name: Lymphocyte antigen 86

Receptors in cell-cell communication lists:
1. CD180 (CD180 antigen): listed by EMBRACE (via LIANA), LIANA consensus, LRdb, NicheNet v2, OmniPath ligrecextra, Ramilowski 2015, connectomeDB2020, iTALK; secreted ligand; literature supported; PMID 9763566, 9686597, 21959264, 21857663